Organism: Syntrophotalea carbinolica (strain DSM 2380 / NBRC 103641 / GraBd1) (Pelobacter carbinolicus)

Sub-pathway: 5-aminolevulinate from L-glutamyl-tRNA(Glu)
Step 1 of 2: Glutamyl-tRNA reductase, gene hemA (Pcar_3064), UniProt Q3A008, EC 1.2.1.70
  (S)-4-amino-5-oxopentanoate + tRNA(Glu) + NADP(+) = L-glutamyl-tRNA(Glu) + NADPH + H(+) [RHEA:12344]
  Function: Catalyzes the NADPH-dependent reduction of glutamyl-tRNA(Glu) to glutamate 1-semialdehyde (GSA).
  Evidence for the pathway: by sequence model
Step 2 of 2: Glutamate-1-semialdehyde 2,1-aminomutase, gene hemL (Pcar_0266), UniProt Q3A7W5, EC 5.4.3.8
  (S)-4-amino-5-oxopentanoate = 5-aminolevulinate [RHEA:14265]
  Cofactors: pyridoxal 5'-phosphate
  Location: Cytoplasm
  Evidence for the pathway: by sequence model

Sub-pathway: coproporphyrinogen-III from 5-aminolevulinate
Step 2 of 4: Porphobilinogen deaminase, gene hemC (Pcar_3063), UniProt Q3A009, EC 2.5.1.61
  4 porphobilinogen + H2O = hydroxymethylbilane + 4 NH4(+) [RHEA:13185]
  Cofactors: dipyrromethane
  Evidence for the pathway: by sequence model
Step 4 of 4: Uroporphyrinogen decarboxylase, gene hemE (Pcar_0769), UniProt Q3A6H9, EC 4.1.1.37
  uroporphyrinogen III + 4 H(+) = coproporphyrinogen III + 4 CO2 [RHEA:19865]
  Location: Cytoplasm
  Function: Catalyzes the decarboxylation of four acetate groups of uroporphyrinogen-III to yield coproporphyrinogen-III.
  Evidence for the pathway: by sequence model

Pathway: protoporphyrin-IX biosynthesis (porphyrin-containing compound metabolism) in Syntrophotalea carbinolica (strain DSM 2380 / NBRC 103641 / GraBd1) (Pelobacter carbinolicus).
